Enzyme: MAPK15 (mitogen-activated protein kinase 15)
Organism: Homo sapiens
Source: iPTMnet

Substrates (phosphorylation sites) (2):
- MAPK15 (mitogen-activated protein kinase 15): T175 (HPRD); Y177 (HPRD); T175 (neXtProt); Y177 (neXtProt); T175 (SIGNOR); Y177 (SIGNOR); PMID 11875070, 16336213, 16484222
- JUN (Jun proto-oncogene, AP-1 transcription factor subunit): S63 (SIGNOR); S73 (SIGNOR); PMID 12169099
